A KEGG ortholog group

Pathways:
Flagellar assembly (map02040)

Functional classification:
KEGG Orthology (KO) > Brite Hierarchies > Protein families: signaling and cellular processes > Bacterial motility proteins
Bacterial motility proteins > Flagellar system > Flagellar assembly proteins > M, S, P and L rings

The ortholog described above: flagellar basal body P-ring formation protein FlgA
KEGG ortholog K02386
Symbol: flgA

Genes in model organisms:
Escherichia coli K-12 MG1655: flgA
Pseudomonas aeruginosa PAO1: PA3350

Cross-references:
COG: COG1261

References:
Elhadad D et al. Flagellin Is Required for Host Cell Invasion and Normal Salmonella Pathogenicity Island 1 Expression by Salmonella enterica Serovar Paratyphi A. Infect Immun 83:3355-68 (2015) doi:10.1128/IAI.00468-15
